Curated chemical-gene interactions, Comparative Toxicogenomics Database (part 1 of 4)
Organism: Mus musculus

The compound deficiency results in increased expression of mRNA:
- Aimp1, Atp5f1b, Cox4i1, Ech1, Eef1a1, Eef1b2, Eif3g, Ftl1, Gapdh, Gltp, Gpi1, Gpx2, Gpx3, Gsn, Gstm1, Gstm2, Hadh, Ndufa13, Pms2, Pttg1, Rpl10a, Rpl12, Rpl8, Rplp0, Rplp1, Rps12, Rps14, Rps15, Rps20, Rps26, Rps6, Rps7, Rps8, Sdc2, Syn1, Tbca, Tinf2, Tle5, Ubc (PMID 15878706)

The compound deficiency results in decreased expression of mRNA:
- Actb, Aip, Axl, Bmp1, Col5a3, Cxcl12, Cxcr4, Dab1, Eif1a, Eif2b4, Ezh1, Gdi2, Grb2, Hbs1l, Hyal2, Jak1, Jak2, Mef2a, Mrps7, Ndn, Npc1, Nr2f2, Nupr1, P4ha1, Pdcd6ip, Ppm1g, Ppp3ca, Ppp5c, Prim2, Ptk2, Rbbp6, Rpl3, Sap30bp, Snta1, Spp1, Trp53bp1, Ube2l3, Zfp422 (PMID 15878706)

The compound results in decreased expression of protein:
- Bax, Trp53 (PMID 14634119)
- Stat5a, Stat5b (PMID 16886906)
- Birc5 (PMID 16166326)

The compound results in increased expression of protein:
- Birc2, Birc3, Xiap (PMID 14634119)
- Hmox1 (PMID 15220209)

The compound results in increased expression of mRNA:
- Edn1, Mmp9 (PMID 20197249)
- Hmox1 (PMID 21690482)
- Il12rb2 (PMID 12451176)

The compound results in decreased expression of mRNA:
- Aco1 (PMID 16886906)
- Bnip3 (PMID 11592958)

The compound results in decreased activity of protein:
- Casp3, Casp9 (PMID 14634119)

The compound affects the localization of protein:
- Bax (PMID 14634119)

The compound affects the expression of mRNA:
- Bcl2 (PMID 17135264)

The compound results in increased activity of protein:
- Casp3 (PMID 12606818)

The compound results in increased nitrosation of protein:
- Gpc1 (PMID 16923158)

The compound affects the activity of protein:
- Hmox1 (PMID 17401437)

The compound affects the expression of protein alternative form:
- Slc11a2 (PMID 16232120)

Interactions in context:
- ABCC1 protein affects the reaction [AGT protein results in decreased abundance of the compound] (PMID 17272743)
- ABCC1 protein promotes the reaction [the compound results in increased secretion of Glutathione] (PMID 16679408)
- ABCC1 protein promotes the reaction [the compound results in increased secretion of Iron] (PMID 16679408)
- STAT5A protein affects the reaction [the compound results in decreased expression of ACO1 mRNA] (PMID 16886906)
- STAT5B protein affects the reaction [the compound results in decreased expression of ACO1 mRNA] (PMID 16886906)
- ADRB2 protein results in decreased abundance of the compound (PMID 10580815)
- AGT protein results in decreased abundance of the compound (PMID 17272743)
- [ALDH2 protein affects the metabolism of and results in increased susceptibility to Pentaerythritol Tetranitrate] which results in increased abundance of the compound (PMID 21156756)
- ANGPTL2 gene mutant form results in decreased chemical synthesis of the compound (PMID 27402837)
- APOE gene mutant form results in decreased chemical synthesis of the compound (PMID 11397713)
- [APP protein co-treated with IFNG protein] results in increased abundance of the compound (PMID 11080519)
- Ibuprofen inhibits the reaction [[APP protein co-treated with IFNG protein] results in increased abundance of the compound] (PMID 11080519)
- Indomethacin inhibits the reaction [[APP protein co-treated with IFNG protein] results in increased abundance of the compound] (PMID 11080519)
- ASS1 protein results in increased susceptibility to the compound (PMID 25033204)
- [Nitroprusside results in increased abundance of the compound] which affects the localization of BAX protein (PMID 22878015)
- SB 203580 inhibits the reaction [[Nitroprusside results in increased abundance of the compound] which affects the localization of BAX protein] (PMID 22878015)
- [3,5-dimethoxy-4'-hydroxystilbene results in decreased expression of NOS2 mRNA] inhibits the reaction [the compound results in increased expression of BCL2 mRNA] (PMID 17135264)
- [linsidomine results in increased abundance of the compound] which results in increased expression of BCL2 mRNA (PMID 7706495)
- [linsidomine results in increased abundance of the compound] which results in increased expression of BCL2 protein (PMID 7706495)
- [Quercetin results in decreased expression of NOS2 mRNA] inhibits the reaction [the compound results in increased expression of BCL2 mRNA] (PMID 17135264)
- [S-Nitroso-N-Acetylpenicillamine results in increased abundance of the compound] which results in increased activity of and results in increased cleavage of CASP1 protein (PMID 10903723)
- [the compound Donors results in increased abundance of the compound] inhibits the reaction [[TNF protein co-treated with Galactosamine] results in increased activity of CASP3 protein] (PMID 9388267)
- [Nitroprusside results in increased abundance of the compound] which results in increased activity of CASP3 protein (PMID 22878015)
- SB 203580 inhibits the reaction [[Nitroprusside results in increased abundance of the compound] which results in increased activity of CASP3 protein] (PMID 22878015)
- U 0126 inhibits the reaction [[Nitroprusside results in increased abundance of the compound] which results in increased activity of CASP3 protein] (PMID 22878015)
- [Nitroprusside results in increased abundance of the compound] which results in increased activity of CASP8 protein (PMID 22878015)
- [Nitroprusside results in increased abundance of the compound] which results in increased activity of CASP9 protein (PMID 22878015)
- 2-(2-amino-3-methoxyphenyl)-4H-1-benzopyran-4-one inhibits the reaction [[CCL5 protein binds to and results in increased activity of CCR5 protein] which results in increased abundance of the compound] (PMID 19016906)
- [CCL5 protein binds to and results in increased activity of CCR5 protein] which results in increased abundance of the compound (PMID 19016906)
- Disulfiram inhibits the reaction [[CCL5 protein binds to and results in increased activity of CCR5 protein] which results in increased abundance of the compound] (PMID 19016906)
- Wortmannin inhibits the reaction [[CCL5 protein binds to and results in increased activity of CCR5 protein] which results in increased abundance of the compound] (PMID 19016906)
- [[[Lipopolysaccharides co-treated with IFNG protein] results in increased expression of NOS2 protein] which results in increased abundance of the compound] which results in decreased expression of CCN2 protein (PMID 24412304)
- CDX2 gene mutant form results in increased chemical synthesis of the compound (PMID 29439001)
- [3-(2-hydroxy-4-(1,1-dimethylheptyl)phenyl)-4-(3-hydroxypropyl)cyclohexanol binds to and results in increased activity of CNR1 protein] inhibits the reaction [Lipopolysaccharides results in increased abundance of the compound] (PMID 11891798)
- [anandamide binds to and results in increased activity of CNR1 protein] inhibits the reaction [Lipopolysaccharides results in increased abundance of the compound] (PMID 11891798)
- Rimonabant inhibits the reaction [[3-(2-hydroxy-4-(1,1-dimethylheptyl)phenyl)-4-(3-hydroxypropyl)cyclohexanol binds to and results in increased activity of CNR1 protein] inhibits the reaction [Lipopolysaccharides results in increased transport of the compound]] (PMID 11891798)
- Rimonabant inhibits the reaction [[anandamide binds to and results in increased activity of CNR1 protein] inhibits the reaction [Lipopolysaccharides results in increased transport of the compound]] (PMID 11891798)
- SR 144528 inhibits the reaction [[anandamide binds to and results in increased activity of CNR1 protein] inhibits the reaction [Lipopolysaccharides results in increased transport of the compound]] (PMID 11891798)
- [Benzene promotes the reaction [[CSF1 protein co-treated with Lipopolysaccharides] results in increased expression of NOS2 mRNA]] which results in increased chemical synthesis of the compound (PMID 8193360)
- [Benzene co-treated with Enzyme Inhibitors] promotes the reaction [[Lipopolysaccharides co-treated with CSF2 protein] results in increased chemical synthesis of the compound] (PMID 8193360)
- Benzene promotes the reaction [[CSF2 protein co-treated with Lipopolysaccharides] results in increased abundance of the compound] (PMID 7884313)
- Benzene promotes the reaction [[Lipopolysaccharides co-treated with CSF2 protein] results in increased chemical synthesis of the compound] (PMID 8193360)
- Benzene promotes the reaction [[[Lipopolysaccharides co-treated with IFNG protein] co-treated with CSF2 protein] results in increased chemical synthesis of the compound] (PMID 8193360)
- [CSF2 protein co-treated with Lipopolysaccharides] results in increased abundance of the compound (PMID 7884313)
- hydroquinone promotes the reaction [[CSF2 protein co-treated with Lipopolysaccharides] results in increased abundance of the compound] (PMID 7884313)
- hydroxyhydroquinone promotes the reaction [[CSF2 protein co-treated with Lipopolysaccharides] results in increased abundance of the compound] (PMID 7884313)
- [Lipopolysaccharides co-treated with CSF2 protein] results in increased chemical synthesis of the compound (PMID 8193360)
- quinone promotes the reaction [[CSF2 protein co-treated with Lipopolysaccharides] results in increased abundance of the compound] (PMID 7884313)
- the compound inhibits the reaction [Mercury results in decreased activity of EIF2AK1 protein] (PMID 17689536)
- EPAS1 protein affects the reaction [Cobalt results in increased abundance of the compound] (PMID 23788631)
- EPAS1 protein affects the reaction [Nickel results in increased abundance of the compound] (PMID 23788631)
- [Ascorbic Acid co-treated with the compound] results in increased degradation of GPC1 protein modified form (PMID 15677459)
- Zinc promotes the reaction [[Ascorbic Acid co-treated with the compound] results in increased degradation of GPC1 protein modified form] (PMID 15677459)
- GPX1 protein affects the metabolism of the compound (PMID 11498278)
- GPX1 protein affects the reaction [[Lipopolysaccharides co-treated with IFNG protein] results in increased metabolism of the compound] (PMID 11498278)
- [GULO protein co-treated with NOS3 protein] results in increased abundance of the compound (PMID 16737683)
- HMOX1 protein affects the susceptibility to the compound (PMID 19183270)
- Dexamethasone inhibits the reaction [[IFNB1 protein co-treated with Lipopolysaccharides] results in increased abundance of the compound] (PMID 22185406)
- [IFNB1 protein co-treated with Lipopolysaccharides] results in increased abundance of the compound (PMID 22185406)
- Quercetin inhibits the reaction [[IFNB1 protein co-treated with Lipopolysaccharides] results in increased abundance of the compound] (PMID 22185406)
- tocotrienol, delta inhibits the reaction [[IFNB1 protein co-treated with Lipopolysaccharides] results in increased abundance of the compound] (PMID 22185406)
- 1-(2-cyano-3,12-dioxooleana-1,9-dien-28-oyl) imidazole inhibits the reaction [IFNG protein results in increased abundance of the compound] (PMID 21361338)
- 15-deoxy-delta(12,14)-prostaglandin J2 inhibits the reaction [[IFNG protein results in increased expression of NOS2 protein] which results in increased chemical synthesis of the compound] (PMID 12847270)
- 2-(2-amino-3-methoxyphenyl)-4H-1-benzopyran-4-one inhibits the reaction [IFNG protein results in increased abundance of the compound] (PMID 20424383)
- 5-nitro-2-(3-phenylpropylamino)benzoic acid inhibits the reaction [IFNG protein results in increased metabolism of the compound] (PMID 19446535)
- alpha-cyano-(3,4-dihydroxy)-N-benzylcinnamide inhibits the reaction [IFNG protein results in increased abundance of the compound] (PMID 12847270)
- Aminosalicylic Acids inhibits the reaction [[Lipopolysaccharides co-treated with IFNG protein] results in increased abundance of the compound] (PMID 11529938)
- aristolochic acid I inhibits the reaction [[Lipopolysaccharides co-treated with IFNG protein] results in increased abundance of the compound] (PMID 24412304)
- Benzene promotes the reaction [IFNG protein results in increased chemical synthesis of the compound] (PMID 8193360)
- Benzene promotes the reaction [[Lipopolysaccharides co-treated with IFNG protein] results in increased chemical synthesis of the compound] (PMID 8193360)
- Capsaicin inhibits the reaction [IFNG protein results in increased abundance of the compound] (PMID 14530214, 19825429)
- Capsaicin inhibits the reaction [[IFNG protein results in increased abundance of the compound] which results in increased expression of NOS2 protein] (PMID 14530214)
- capsazepine inhibits the reaction [IFNG protein results in increased abundance of the compound] (PMID 14530214)
- capsazepine inhibits the reaction [[IFNG protein results in increased abundance of the compound] which results in increased expression of NOS2 protein] (PMID 14530214)
- catalpol inhibits the reaction [[Lipopolysaccharides co-treated with IFNG protein] results in increased chemical synthesis of the compound] (PMID 23164921)
- chromous chloride inhibits the reaction [[IFNG protein co-treated with Lipopolysaccharides] promotes the reaction [NOS2 protein results in increased chemical synthesis of the compound]] (PMID 8975779)
- ciglitazone inhibits the reaction [[IFNG protein results in increased expression of NOS2 protein] which results in increased chemical synthesis of the compound] (PMID 12847270)
- cobaltiprotoporphyrin inhibits the reaction [IFNG protein results in increased abundance of the compound] (PMID 22461696)
- cobaltous chloride promotes the reaction [[[TNF protein co-treated with IFNG protein] results in increased expression of NOS2 protein] which results in increased chemical synthesis of the compound] (PMID 8975779)
- cupric chloride inhibits the reaction [[IFNG protein co-treated with Lipopolysaccharides] promotes the reaction [NOS2 protein results in increased chemical synthesis of the compound]] (PMID 8975779)
- Dexamethasone inhibits the reaction [[IFNG protein co-treated with Lipopolysaccharides] results in increased abundance of the compound] (PMID 22185406)
- Dexamethasone inhibits the reaction [[TNF protein co-treated with IFNG protein] results in increased chemical synthesis of the compound] (PMID 12612912)
- Diquat promotes the reaction [[Lipopolysaccharides co-treated with IFNG protein] results in increased metabolism of the compound] (PMID 11498278)
- Ditiocarb inhibits the reaction [[Lipopolysaccharides co-treated with IFNG protein] results in increased metabolism of the compound] (PMID 11498278)
- Dronabinol inhibits the reaction [[Lipopolysaccharides co-treated with IFNG] results in increased abundance of the compound] (PMID 8765472)
- Estriol inhibits the reaction [[IFNG protein co-treated with TNF protein] results in increased abundance of the compound] (PMID 11063824)
- Genistein inhibits the reaction [IFNG protein results in increased abundance of the compound] (PMID 12847270)
- Glyburide inhibits the reaction [[Lipopolysaccharides co-treated with IFNG protein] results in increased abundance of the compound] (PMID 11907163)
- GW 1929 inhibits the reaction [[IFNG protein results in increased expression of NOS2 protein] which results in increased chemical synthesis of the compound] (PMID 12847270)
- IFNG promotes the reaction [Lipopolysaccharides results in increased abundance of the compound] (PMID 21943492)
- [IFNG protein co-treated with hydroxyhydroquinone] results in increased abundance of the compound (PMID 7884313)
- [IFNG protein co-treated with Lipopolysaccharides co-treated with quinone] results in increased abundance of the compound (PMID 7884313)
- [IFNG protein co-treated with Lipopolysaccharides] promotes the reaction [NOS2 protein results in increased chemical synthesis of the compound] (PMID 8975779)
- [IFNG protein co-treated with Lipopolysaccharides] results in increased abundance of the compound (PMID 22185406)
- [IFNG protein co-treated with TNF protein] results in increased abundance of the compound (PMID 11063824)
- IFNG protein inhibits the reaction [Cyclophosphamide results in increased abundance of the compound] (PMID 10607705)
- IFNG protein promotes the reaction [[Lipopolysaccharides co-treated with Benzene] results in increased abundance of the compound] (PMID 7884313)
- IFNG protein promotes the reaction [[Lipopolysaccharides co-treated with hydroquinone] results in increased abundance of the compound] (PMID 7884313)
- IFNG protein promotes the reaction [[Lipopolysaccharides co-treated with hydroxyhydroquinone] results in increased abundance of the compound] (PMID 7884313)
- IFNG protein promotes the reaction [Lipopolysaccharides results in increased secretion of the compound] (PMID 8979148)
- IFNG protein results in increased abundance of the compound (PMID 14530214, 19825429, 21361338)
- [IFNG protein results in increased abundance of the compound] which results in increased expression of NOS2 protein (PMID 14530214)
- IFNG protein results in increased chemical synthesis of the compound (PMID 12612912, 8193360)
- [IFNG protein results in increased expression of NOS2 protein] which results in increased chemical synthesis of the compound (PMID 12847270)
- IFNG results in increased abundance of the compound (PMID 21943492)
- IL4 protein inhibits the reaction [[TNF protein co-treated with IFNG protein] results in increased chemical synthesis of the compound] (PMID 12612912)
- JAK2 protein promotes the reaction [IFNG protein results in increased abundance of the compound] (PMID 12847270)
- [lead acetate results in increased abundance of Lead] inhibits the reaction [[Lipopolysaccharides co-treated with IFNG protein] results in increased secretion of the compound] (PMID 34352350)
- lead chloride inhibits the reaction [[IFNG protein co-treated with Lipopolysaccharides] promotes the reaction [NOS2 protein results in increased chemical synthesis of the compound]] (PMID 8975779)
- lead chloride inhibits the reaction [[TNF protein co-treated with IFNG protein] results in increased chemical synthesis of the compound] (PMID 8975779)
- [Lipopolysaccharides co-treated with IFNG protein] results in increased abundance of the compound (PMID 10205001, 11529938, 11907163)
- [Lipopolysaccharides co-treated with IFNG protein] results in increased chemical synthesis of the compound (PMID 23164921)
- [[Lipopolysaccharides co-treated with IFNG protein] results in increased expression of NOS2 mRNA] which results in increased chemical synthesis of the compound (PMID 11020457)
- [[Lipopolysaccharides co-treated with IFNG protein] results in increased expression of NOS2 protein] which results in increased abundance of the compound (PMID 24412304)
- [Lipopolysaccharides co-treated with IFNG protein] results in increased metabolism of the compound (PMID 11498278)
- [Lipopolysaccharides co-treated with IFNG protein] results in increased secretion of the compound (PMID 34352350)
- [Lipopolysaccharides co-treated with IFNG] results in increased abundance of the compound (PMID 8765472)
- [Lipopolysaccharides co-treated with TNF protein co-treated with IFNG protein] results in increased chemical synthesis of the compound (PMID 12612912)
- Lipopolysaccharides promotes the reaction [[IFNG protein co-treated with hydroxyhydroquinone] results in increased abundance of the compound] (PMID 7884313)
- Lipopolysaccharides promotes the reaction [IFNG protein results in increased abundance of the compound] (PMID 7689037)
- manganese chloride promotes the reaction [TNF protein co-treated with and results in increased chemical synthesis of IFNG protein co-treated with and results in increased chemical synthesis of the compound] (PMID 16168523)
- manganese chloride promotes the reaction [[TNF protein co-treated with IFNG protein] promotes the reaction [NOS2 protein results in increased chemical synthesis of the compound]] (PMID 16168523)
- Manganese promotes the reaction [TNF protein co-treated with and results in increased chemical synthesis of IFNG protein co-treated with and results in increased chemical synthesis of the compound] (PMID 16168523)
- Manganese promotes the reaction [[TNF protein co-treated with IFNG protein] promotes the reaction [NOS2 protein results in increased chemical synthesis of the compound]] (PMID 16168523)
- Mangifera indica extract inhibits the reaction [[Lipopolysaccharides co-treated with IFNG protein] results in increased abundance of the compound] (PMID 15177305)
- mangiferin inhibits the reaction [[Lipopolysaccharides co-treated with IFNG protein] results in increased abundance of the compound] (PMID 15177305)
- MK 473 inhibits the reaction [IFNG protein results in increased metabolism of the compound] (PMID 19446535)
- NFKBIA protein affects the reaction [manganese chloride promotes the reaction [TNF protein co-treated with and results in increased chemical synthesis of IFNG protein co-treated with and results in increased chemical synthesis of the compound]] (PMID 16168523)
- NFKBIA protein affects the reaction [Manganese promotes the reaction [TNF protein co-treated with and results in increased chemical synthesis of IFNG protein co-treated with and results in increased chemical synthesis of the compound]] (PMID 16168523)
- nickel chloride promotes the reaction [[[TNF protein co-treated with IFNG protein] results in increased expression of NOS2 protein] which results in increased chemical synthesis of the compound] (PMID 8975779)
- the compound affects the reaction [[IL1B protein co-treated with TNF protein co-treated with IFNG protein] affects the localization of Zinc] (PMID 14617770)
- the compound affects the reaction [[IL1B protein co-treated with TNF protein co-treated with IFNG protein] results in increased expression of MT1 mRNA] (PMID 14617770)
- the compound affects the reaction [[IL1B protein co-treated with TNF protein co-treated with IFNG protein] results in increased expression of MT2 mRNA] (PMID 14617770)
- NOS2 protein promotes the reaction [cobaltous chloride promotes the reaction [[TNF protein co-treated with IFNG protein] results in increased chemical synthesis of the compound]] (PMID 8975779)
- NOS2 protein promotes the reaction [nickel chloride promotes the reaction [[TNF protein co-treated with IFNG protein] results in increased chemical synthesis of the compound]] (PMID 8975779)
- NOS2 protein promotes the reaction [[TNF protein co-treated with IFNG protein] results in increased chemical synthesis of the compound] (PMID 8975779)
- NS 1652 inhibits the reaction [IFNG protein results in increased metabolism of the compound] (PMID 19446535)
- NS-3728 inhibits the reaction [IFNG protein results in increased metabolism of the compound] (PMID 19446535)
- peroxyvanadate inhibits the reaction [15-deoxy-delta(12,14)-prostaglandin J2 inhibits the reaction [IFNG protein results in increased abundance of the compound]] (PMID 12847270)
- peroxyvanadate promotes the reaction [IFNG protein results in increased abundance of the compound] (PMID 12847270)
- pimagedine inhibits the reaction [[Lipopolysaccharides co-treated with IFNG protein] results in increased metabolism of the compound] (PMID 11498278)
- pimagedine inhibits the reaction [Lipopolysaccharides promotes the reaction [IFNG protein results in increased abundance of the compound]] (PMID 7689037)
- pimagedine inhibits the reaction [[TNF protein co-treated with IFNG protein] results in increased chemical synthesis of the compound] (PMID 12612912)
- PPARG protein affects the reaction [[IFNG protein results in increased expression of NOS2 protein] which results in increased chemical synthesis of the compound] (PMID 12847270)
- Progesterone inhibits the reaction [[IFNG protein co-treated with TNF protein] results in increased abundance of the compound] (PMID 11063824)
- Quercetin inhibits the reaction [[IFNG protein co-treated with Lipopolysaccharides] results in increased abundance of the compound] (PMID 22185406)
- Quercetin inhibits the reaction [[[Lipopolysaccharides co-treated with IFNG protein] results in increased expression of NOS2 mRNA] which results in increased chemical synthesis of the compound] (PMID 11020457)
- resiniferatoxin inhibits the reaction [IFNG protein results in increased abundance of the compound] (PMID 14530214)
- resiniferatoxin inhibits the reaction [[IFNG protein results in increased abundance of the compound] which results in increased expression of NOS2 protein] (PMID 14530214)
- Resveratrol inhibits the reaction [IFNG protein results in increased abundance of the compound] (PMID 20424383)
- Resveratrol inhibits the reaction [[[Lipopolysaccharides co-treated with IFNG protein] results in increased expression of NOS2 mRNA] which results in increased chemical synthesis of the compound] (PMID 11020457)
- sodium arsenite inhibits the reaction [[TNF protein co-treated with IFNG protein] results in increased abundance of the compound] (PMID 8903404)
- Sulfasalazine inhibits the reaction [[Lipopolysaccharides co-treated with IFNG protein] results in increased abundance of the compound] (PMID 11529938)
- Tamoxifen inhibits the reaction [IFNG protein results in increased metabolism of the compound] (PMID 19446535)
- TBE 31 inhibits the reaction [IFNG protein results in increased abundance of the compound] (PMID 21361338)
- [TNF co-treated with IL1B co-treated with IFNG] results in increased abundance of the compound (PMID 21943492)
- [[TNF protein co-treated with IFNG protein] affects the expression of NOS2 mRNA] promotes the reaction [NOS2 protein results in increased chemical synthesis of the compound] (PMID 12612912)
- [[TNF protein co-treated with IFNG protein] affects the expression of NOS2 protein] promotes the reaction [NOS2 protein results in increased chemical synthesis of the compound] (PMID 12612912)
- [TNF protein co-treated with IFNG protein co-treated with IL1B protein] results in increased abundance of the compound (PMID 14623498)
- [TNF protein co-treated with IFNG protein] promotes the reaction [NOS2 protein results in increased chemical synthesis of the compound] (PMID 16168523)
- [TNF protein co-treated with IFNG protein] results in increased abundance of the compound (PMID 8903404)
- [TNF protein co-treated with IFNG protein] results in increased chemical synthesis of the compound (PMID 12612912, 16168523)
- [[TNF protein co-treated with IFNG protein] results in increased expression of NOS2 protein] which results in increased chemical synthesis of the compound (PMID 8975779)
- [TNF protein co-treated with IFNG protein] results in increased secretion of the compound (PMID 8341679)
- tocotrienol, delta inhibits the reaction [[IFNG protein co-treated with Lipopolysaccharides] results in increased abundance of the compound] (PMID 22185406)
- U 0126 inhibits the reaction [IFNG protein results in increased abundance of the compound] (PMID 20424383)
- wogonin inhibits the reaction [[Lipopolysaccharides co-treated with IFNG protein] results in increased abundance of the compound] (PMID 23362215)
- zinc chloride inhibits the reaction [[IFNG protein co-treated with Lipopolysaccharides] promotes the reaction [NOS2 protein results in increased chemical synthesis of the compound]] (PMID 8975779)

Compound: Nitric Oxide (MeSH D009569)
